Complex: SNARE complex (Snap25, Stx1a,3, Vamp2, Cplx1, Cplx3, Cplx4)
Species: Mammalia
Database: CORUM
Description: SNARE (N-ethylmaleimide-sensitive factor attachment protein receptor) complexes are responsible for membrane fusion in the secretory pathway. The interaction between the SNARE complex and CPX4 indicates a lower binding affinity.
Functions: vesicle fusion; synaptic vesicle transport; synaptic vesicle exocytosis
Purification: cosedimentation
Reference: PMID 15911881

Subunits (7):
- Cplx4: Complexin-4
- Cplx1: Complexin-1
- Stx3: Syntaxin-3
- Vamp2: Vesicle-associated membrane protein 2
- Stx1a: Syntaxin-1A
- Snap25: Synaptosomal-associated protein 25
- Cplx3: Complexin-3
